Published model iJS747: genome-scale metabolic model of Geobacter sulfurreducens PCA

The model has 705 reactions, 698 metabolites and 730 genes. Metabolites by compartment: cytoplasm 643, extracellular 55.
The model file names no subsystems; reactions are grouped by the subsystem or pathway that their identifiers have in BiGG, VMH, KEGG or MetaCyc, so a group may be only a fragment of its pathway.

Subsystems (reactions, genes):
- Reactions with no subsystem: 142, 147
- Cofactor and Prosthetic Group Biosynthesis: 65, 68
- Transport: 55, 133
- Exchange/demand reaction: 39, 0
- Nucleotide Salvage Pathway: 38, 16
- Cell Envelope Biosynthesis: 30, 28
- Alternate Carbon Metabolism: 25, 31
- tRNA charging: 20, 24
- Arginine and proline metabolism: 17, 19
- Glycolysis / Gluconeogenesis: 17, 26
- Valine, leucine, and isoleucine metabolism: 16, 11
- Purine and Pyrimidine Biosynthesis: 16, 15
- Exchange and demand reactions: 16, 0
- Tyrosine, Tryptophan, and Phenylalanine Metabolism: 15, 20
- Threonine and Lysine Metabolism: 14, 11
- Vitamins and Cofactor Biosynthesis: 12, 11
- Lipopolysaccharide Biosynthesis / Recycling: 12, 9
- Histidine metabolism: 10, 12
- Transport, extracellular: 9, 16
- Fatty acid synthesis: 9, 3
- Citric Acid Cycle: 6, 9
- Alanine and Aspartate Metabolism: 6, 6
- Oxidative Phosphorylation: 6, 43
- Amino Acid Metabolism: 5, 5
- Cysteine Metabolism: 5, 7
- Folate Metabolism: 5, 5
- Methionine Metabolism: 4, 7
- Glutamate metabolism: 4, 7
- Glycine and Serine Metabolism: 4, 3
- Pentose phosphate pathway: 4, 5
- Pyruvate metabolism: 3, 5
- Purine synthesis: 3, 4
- Terpenoid backbone biosynthesis: 3, 1
- Central Metabolism: 3, 8
- Anaplerotic Reactions: 3, 3
- Nucleotide Metabolism: 2, 2
- Cell Wall/Membrane/Envelope Metabolism: 2, 3
- Porphyrin and chlorophyll metabolism: 2, 2
- TCA cycle: 2, 4
- Glycerophospholipid metabolism: 2, 2
- Galactose metabolism: 2, 2
- Butanoate metabolism: 2, 5
- Transport, Vacuolar: 2, 1
- Fructose and mannose metabolism: 2, 2
- Polyprenyl Metabolism: 2, 2
- Nitrogen metabolism: 2, 2
- Other Amino Acid Metabolism: 2, 1
- Valine, leucine and isoleucine degradation: 2, 0
- Nucleotide interconversion: 2, 1
- Membrane Lipid Metabolism: 1, 4
- Murein Biosynthesis: 1, 1
- Methionine and cysteine metabolism: 1, 1
- Thiamine metabolism: 1, 2
- Peptidoglycan biosynthesis: 1, 1
- Biomass and maintenance functions: 1, 0
- Respiration: 1, 9
- Biotin metabolism: 1, 1
- ROS Detoxification: 1, 1
- Membrane bioenergetics: 1, 4
- Tetrahydramethanopterin Biosynthesis: 1, 1
- N-Glycan biosynthesis: 1, 2
- Fatty Acid Degradation: 1, 3
- Metal Respiration: 1, 0
- Photosynthesis: 1, 2
- Cholesterol metabolism: 1, 1
- Carbohydrates and related molecules: 1, 1
- Glycine, serine and threonine metabolism: 1, 4
- One carbon pool by folate: 1, 1
- Glycine, serine, alanine, and threonine metabolism: 1, 1
- Riboflavin metabolism: 1, 1
- Teichoic acid biosynthesis: 1, 1
- Ubiquinone and other terpenoid-quinone biosynthesis: 1, 0
- Pyrimidine catabolism: 1, 1
- ATP-driven transport: 1, 2
- Flavonoid, isoflavonoid, and polyphenol metabolism: 1, 4
- CoA Catabolism: 1, 2
- Phenylalanine, tyrosine and tryptophan biosynthesis: 1, 1
- Translation: 1, 3
- Tetrahydrobiopterin: 1, 1
- COA SYNTHESIS: 1, 1
- Aromatic Compounds Degradation, Nicotinic acid pathway: 1, 1
- Vitamin B12 metabolism: 1, 1
- Sulfur metabolism: 1, 1
- Aminosugar metabolism: 1, 2
- Ubiquinone Biosynthesis: 1, 1

Biomass reaction Biomass composition model for GS based on Final Data: 0.0222841 26dap-M + 0.0177014 3pg + 0.021846 akg + 0.0222841 ala-D + 0.372353 ala-L + 0.201577 arg-L + 0.164274 asn-L + 0.164274 asp-L + 46.7188 atp + 0.000940527 ca2 + 0.0401292 ctp + 0.0624098 cys-L + 0.020714 datp + 0.0207147 dctp + 0.0207147 dgtp + 0.0207147 dttp + 0.00130724 fa1 + 0.0623911 fa3 + 0.00273332 fa4 + 0.011171 fa9 + 0.191964 g3p + 0.0265521 g6p + 0.179339 gln-L + 0.0222841 glu-D + 0.179339 glu-L + 0.4175 gly + 0.925926 glycogen + 0.0646526 gtp + 13.0739 h2o + 0.225998 hdca + 0.276897 hdcea + 0.0645619 his-L + 0.19799 ile-L + 0.221964 k + 0.307028 leu-L + 0.233858 lys-L + 0.104734 met-L + 0.0319779 mg2 + 0.0177014 nad + 0.0566873 nadph + 0.0613934 nh4 + 0.0038623 ocdca + 0.0231144 ocdcea + 0.0177014 pep + 0.126254 phe-L + 0.283818 ppi + 0.150644 pro-L + 0.0177014 r5p + 0.471859 ser-L + 0.172882 thr-L + 0.0387371 trp-L + 0.0213912 ttdca + 0.0939734 tyr-L + 0.0340851 uacgam + 0.0222841 uamr + 0.0118009 udpg + 0.043314 utp + 0.288377 val-L => 46.6663 adp + 46.7052 h + 0.0177014 nadh + 0.056687 nadp + 46.7144 pi